Organism: Homo sapiens
Source: kinase.com, family

Members (7):
- MAP2K1, MAP2K2, MAP2K3, MAP2K4, MAP2K5, MAP2K6, MAP2K7

Category: STE7